Organism: Saccharomyces cerevisiae S288C
Assembly: Heterodimer

Components:
- BUB3 (Spindle assembly checkpoint protein BUB3, UniProt P26449), 1 copy
- BUB1 (Spindle assembly checkpoint serine/threonine-protein kinase BUB1, UniProt P41695), 1 copy

PDB structures: 2I3S
Evidence: physical interaction evidence used in manual assertion (ECO:0000353); intact:EBI-6472704
References: PMID 24066227, PMID 17227844

Complex: BUB1-BUB3 complex
Complex Portal accession: CPX-154

Present throughout the cell cycle, this complex promotes spindle assembly checkpoint signalling. The spindle checkpoint ensures accurate chromosome segregation by sending a signal from an unattached kinetochore to inhibit anaphase onset. BUB3 localizes and binds to to kinetochore protein SPC105 via its phosphorylated MELT motif (a motif conforming to the consensus M-[E/D]-[L/I/V/M]-T). The presence of BUB1 positively contributes to the interaction by reducing the BUB3-SPC105 binding affinity.

Gene Ontology: bub1-bub3 complex (GO:1990298); mitotic spindle assembly checkpoint (GO:0007094); mitotic spindle assembly checkpoint (GO:0007094)